Pyruvate fermentation to lactate in Thermus aquaticus

Class: Fermentation

Sub-pathway: (S)-lactate from pyruvate
Step 1 of 1: L-lactate dehydrogenase, gene ldh, UniProt P13715, EC 1.1.1.27
  (S)-lactate + NAD(+) = pyruvate + NADH + H(+) [RHEA:23444] PMID:4019440
  Regulation: Activated by citrate at pH 5. Allosterically activated by fructose 1,6-bisphosphate (FBP) at pH from 5.8 to 7.2.
  Location: Cytoplasm
  Function: Catalyzes the conversion of lactate to pyruvate.
  Evidence for the pathway: by sequence model
